disease (part 2 of 3)
Organism: Homo sapiens
Source: DisGeNet, type

Members (8462):
- GAL, GALC, GALE, GALK1, GALNS, GALNT12, GALNT3, GALNT5, GALR1, GALR2, GALR3, GALT, GAMT, GAN, GANAB, GAP43, GAPDH, GAPDHS, GAR1, GARS1, GART, GAS1, GAS2, GAS2L1, GAS6, GAS7, GAS8, GAS8-AS1, GASK1B, GAST, GATA1, GATA2, GATA3, GATA4, GATA5, GATA6, GATAD1, GATAD2B, GATM, GBA1, GBA2, GBA3, GBE1, GBP1, GBP2, GBP4, GBX2, GC, GCAT, GCC1
- GCDH, GCG, GCGR, GCH1, GCHFR, GCK, GCKR, GCLC, GCLM, GCM2, GCNT1, GCNT2, GCSH, GDA, GDAP1, GDAP1L1, GDE1, GDF1, GDF10, GDF11, GDF15, GDF2, GDF3, GDF5, GDF6, GDF9, GDI1, GDI2, GDNF, GDPD3, GEMIN4, GEN1, GET1, GFAP, GFER, GFI1, GFI1B, GFM1, GFPT1, GFRA1, GFRA2, GFRA3, GFRAL, GGA1, GGA3, GGCX, GGH, GGT1, GGTLC1, GH1
- GH2, GHR, GHRH, GHRHR, GHRL, GHSR, GIGYF2, GIMAP1, GIN1, GINS2, GIP, GIPC3, GIPR, GIT1, GJA1, GJA3, GJA4, GJA5, GJA8, GJB1, GJB2, GJB3, GJB4, GJB5, GJB6, GJC2, GJC3, GJD2, GJD4, GJE1, GK, GKN1, GLA, GLB1, GLDC, GLDN, GLE1, GLI1, GLI2, GLI3, GLIPR1, GLIS2, GLIS3, GLMN, GLO1, GLRA1, GLRA2, GLRB, GLRX5, GLS
- GLS2, GLT8D1, GLUD1, GLUD2, GLUL, GLYAT, GLYCAM1, GLYCTK, GM2A, GMCL2, GMFG, GMIP, GMNN, GMPPA, GMPPB, GMPR, GMPR2, GNA11, GNA12, GNA13, GNA14, GNAI1, GNAI2, GNAI3, GNAL, GNAO1, GNAQ, GNAS, GNAT1, GNAT2, GNAT3, GNB1, GNB1L, GNB3, GNB4, GNB5, GNE, GNG11, GNG5, GNG7, GNGT2, GNMT, GNPAT, GNPDA1, GNPDA2, GNPNAT1, GNPTAB, GNPTG, GNRH1, GNRHR
- GNRHR2, GNS, GOLGA4, GOLGA5, GOLGB1, GOLIM4, GOLM1, GOLM2, GON4L, GOPC, GORAB, GOSR2, GOT1, GP1BA, GP1BB, GP6, GP9, GPAA1, GPAM, GPBAR1, GPC1, GPC2, GPC3, GPC4, GPC6, GPD1, GPD1L, GPD2, GPER1, GPHA2, GPHN, GPI, GPIHBP1, GPM6A, GPN1, GPNMB, GPR101, GPR143, GPR150, GPR153, GPR161, GPR17, GPR179, GPR180, GPR183, GPR27, GPR34, GPR35, GPR37, GPR45
- GPR50, GPR52, GPR68, GPR78, GPR87, GPR88, GPRC5A, GPRC5D, GPRIN2, GPS1, GPSM1, GPSM2, GPT, GPT2, GPX1, GPX2, GPX3, GPX4, GPX5, GPX6, GPX8, GRB10, GRB14, GRB2, GRB7, GREB1, GREB1L, GREM1, GREM2, GRHL2, GRHL3, GRHPR, GRIA1, GRIA2, GRIA3, GRIA4, GRID1, GRID2, GRIK1, GRIK2, GRIK3, GRIK4, GRIK5, GRIN1, GRIN2A, GRIN2B, GRIN2C, GRIN2D, GRIN3A, GRIP1
- GRK1, GRK2, GRK3, GRK5, GRK6, GRK7, GRM1, GRM2, GRM3, GRM4, GRM5, GRM6, GRM7, GRM8, GRN, GRP, GRPEL1, GRPR, GRWD1, GRXCR1, GRXCR2, GSC, GSDMB, GSDME, GSE1, GSK3A, GSK3B, GSKIP, GSN, GSR, GSS, GSTA1, GSTA2, GSTA3, GSTA4, GSTCD, GSTK1, GSTM1, GSTM2, GSTM3, GSTM4, GSTM5, GSTO1, GSTO2, GSTP1, GSTT1, GSTT2, GSTZ1, GSX2, GTF2A1
- GTF2B, GTF2E2, GTF2H5, GTF2I, GTF2IRD1, GTF3A, GTPBP2, GTPBP3, GUCA1A, GUCA1B, GUCA2B, GUCD1, GUCY1A1, GUCY1A2, GUCY2C, GUCY2D, GUCY2F, GUF1, GULP1, GUSB, GYG1, GYPA, GYPB, GYPC, GYPE, GYS1, GYS2, GZF1, GZMA, GZMB, H1-0, H1-10, H1-2, H1-4, H1-5, H2AC15, H2AC21, H2AC4, H2AX, H2BC11, H2BC12, H2BC14, H2BC7, H3-3A, H3-4, H3C11, H4C4, H6PD, HAAO, HABP2
- HACD1, HACE1, HACL1, HADH, HADHA, HADHB, HAGH, HAL, HAMP, HAND2, HAO1, HAO2, HAPLN1, HAPLN3, HARS1, HARS2, HAS3, HAT1, HAVCR1, HAX1, HBA2, HBB, HBD, HBEGF, HBG1, HBG2, HBZ, HCAR2, HCAR3, HCCS, HCFC1, HCK, HCLS1, HCN1, HCN2, HCN3, HCN4, HCRT, HCRTR1, HCRTR2, HDAC1, HDAC2, HDAC3, HDAC4, HDAC5, HDAC6, HDAC7, HDAC8, HDAC9, HDC
- HDGF, HDLBP, HEATR9, HEBP2, HECTD4, HECW2, HELLS, HELQ, HEPACAM, HEPACAM2, HEPH, HERC1, HERC2, HERC3, HERC5, HERC6, HERPUD1, HERPUD2, HES1, HES5, HES7, HESX1, HEXA, HEXB, HEXIM1, HEY1, HEY2, HEYL, HFE, HFM1, HGD, HGF, HGFAC, HGSNAT, HHAT, HHEX, HHIP, HHIPL1, HIBCH, HIC1, HIF1A, HIGD2A, HIKESHI, HILPDA, HINT1, HIP1, HIP1R, HIPK1, HIPK2, HIRA
- HIVEP2, HIVEP3, HJV, HK1, HK2, HK3, HLA-A, HLA-B, HLA-C, HLA-DMA, HLA-DPA1, HLA-DPB1, HLA-DQA1, HLA-DQA2, HLA-DQB1, HLA-DRA, HLA-DRB1, HLA-DRB4, HLA-DRB5, HLA-E, HLA-G, HLCS, HLF, HLTF, HMBS, HMCN1, HMG20A, HMGA1, HMGA2, HMGB1, HMGB2, HMGB3, HMGCL, HMGCR, HMGCS2, HMGN5, HMGXB4, HMMR, HMOX1, HMX1, HNF1A, HNF1B, HNF4A, HNMT, HNRNPA1, HNRNPA2B1, HNRNPA3, HNRNPDL, HNRNPH1, HNRNPH2
- HNRNPK, HNRNPL, HNRNPR, HNRNPU, HOGA1, HOMER1, HOMER2, HOMER3, HOOK1, HOOK3, HOPX, HOXA1, HOXA10, HOXA11, HOXA13, HOXA2, HOXA3, HOXA4, HOXA5, HOXA9, HOXB1, HOXB13, HOXB5, HOXB8, HOXB9, HOXC13, HOXC9, HOXD1, HOXD10, HOXD11, HOXD12, HOXD13, HOXD3, HOXD4, HOXD9, HP, HP1BP3, HPCA, HPCAL1, HPD, HPGD, HPGDS, HPN, HPRT1, HPS1, HPS3, HPS4, HPS5, HPS6, HPSE
- HPSE2, HPX, HR, HRAS, HRG, HRH1, HRH2, HRH3, HRH4, HS3ST3B1, HS3ST4, HS3ST5, HS3ST6, HS6ST1, HSD11B1, HSD11B2, HSD17B1, HSD17B10, HSD17B2, HSD17B3, HSD17B4, HSD17B6, HSD17B8, HSD3B1, HSD3B2, HSD3B7, HSDL2, HSF1, HSF4, HSFY2, HSP90AA1, HSP90AB1, HSP90B1, HSPA12A, HSPA14, HSPA1A, HSPA1B, HSPA1L, HSPA2, HSPA4, HSPA5, HSPA6, HSPA8, HSPA9, HSPB1, HSPB3, HSPB8, HSPD1, HSPG2, HSPH1
- HTATIP2, HTR1A, HTR1B, HTR1D, HTR1F, HTR2A, HTR2B, HTR2C, HTR3A, HTR3B, HTR3C, HTR3D, HTR3E, HTR4, HTR5A, HTR6, HTR7, HTRA1, HTRA2, HTT, HUWE1, HYAL1, HYCC1, HYDIN, HYKK, HYLS1, HYOU1, IAPP, IARS1, IARS2, IBA57, IBSP, ICAM1, ICAM2, ICAM3, ICAM5, ICE2, ICOS, ICOSLG, ID1, ID2, ID3, ID4, IDE, IDH1, IDH2, IDH3A, IDH3B, IDO1, IDS
- IDUA, IER2, IER3, IER3IP1, IFI27, IFI30, IFI35, IFI44, IFI44L, IFI6, IFIH1, IFIT1, IFIT2, IFIT3, IFIT5, IFITM1, IFITM3, IFITM5, IFNA10, IFNA13, IFNA2, IFNA5, IFNAR1, IFNAR2, IFNB1, IFNG, IFNGR1, IFNGR2, IFNL3, IFNLR1, IFRD1, IFT122, IFT140, IFT172, IFT27, IFT43, IFT52, IFT74, IFT80, IFT88, IGBP1, IGF1, IGF1R, IGF2, IGF2BP2, IGF2BP3, IGF2R, IGFALS, IGFBP1, IGFBP2
- IGFBP3, IGFBP5, IGFBP6, IGFBP7, IGHG1, IGHG2, IGHM, IGHMBP2, IGHV3-21, IGHV4-34, IGKC, IGLL1, IGSF1, IGSF21, IGSF3, IGSF5, IGSF6, IHH, IKBKB, IKBKE, IKBKG, IKZF1, IKZF2, IKZF3, IKZF4, IL10, IL10RA, IL10RB, IL11, IL11RA, IL12A, IL12B, IL12RB1, IL12RB2, IL13, IL13RA2, IL15, IL16, IL17A, IL17C, IL17F, IL17RA, IL17RC, IL17RD, IL17REL, IL18, IL18BP, IL18R1, IL18RAP, IL19
- IL1A, IL1B, IL1R1, IL1R2, IL1RAP, IL1RAPL1, IL1RAPL2, IL1RL1, IL1RN, IL2, IL20, IL20RA, IL21, IL21R, IL22, IL23A, IL23R, IL24, IL27, IL27RA, IL2RA, IL2RB, IL2RG, IL3, IL31, IL31RA, IL32, IL33, IL34, IL36RN, IL3RA, IL4, IL4R, IL5, IL5RA, IL6, IL6R, IL6ST, IL7, IL7R, IL9, IL9R, ILDR1, ILF2, ILK, IMMT, IMPA1, IMPA2, IMPACT, IMPDH1
- IMPDH2, IMPG1, IMPG2, INA, INCENP, INF2, ING1, ING3, ING4, INHA, INHBA, INHBB, INHBC, INHBE, INMT, INPP1, INPP4A, INPP4B, INPP5A, INPP5D, INPP5E, INPP5K, INPPL1, INS, INSIG1, INSIG2, INSL3, INSM1, INSR, INSRR, INTS13, INTS4, INVS, IP6K2, IPCEF1, IPO11, IPO4, IPO5, IPO7, IPP, IPPK, IQCB1, IQCC, IQCE, IQCH, IQGAP1, IQGAP2, IQGAP3, IQSEC1, IQSEC2
- IQUB, IRAK1, IRAK1BP1, IRAK2, IRAK3, IRAK4, IRF1, IRF2, IRF2BP2, IRF3, IRF4, IRF5, IRF6, IRF7, IRF8, IRGM, IRS1, IRS2, IRS4, IRX2, IRX4, IRX5, ISCA1, ISCA2, ISCU, ISG15, ISG20, ISL1, ISLR, ISOC2, ISYNA1, ITCH, ITGA10, ITGA2, ITGA2B, ITGA3, ITGA4, ITGA5, ITGA6, ITGA7, ITGA8, ITGA9, ITGAL, ITGAM, ITGAV, ITGAX, ITGB1, ITGB2, ITGB3, ITGB3BP
- ITGB4, ITGB5, ITGB6, ITGB8, ITIH1, ITIH3, ITIH4, ITK, ITLN1, ITM2B, ITPA, ITPKC, ITPR1, ITPR2, ITPR3, ITPRID1, ITSN1, ITSN2, IVD, IVL, IVNS1ABP, IYD, JADE2, JAG1, JAG2, JAGN1, JAK1, JAK2, JAK3, JAKMIP1, JAKMIP2, JAKMIP3, JAM3, JARID2, JAZF1, JCAD, JDP2, JMJD1C, JPH1, JPH2, JPH3, JRK, JSRP1, JUN, JUNB, JUND, JUP, KALRN, KANK1, KANK2
- KANSL1, KARS1, KAT5, KAT6A, KAT6B, KAT8, KATNB1, KATNIP, KBTBD13, KBTBD8, KCNA1, KCNA10, KCNA2, KCNA4, KCNA5, KCNAB2, KCNB1, KCNB2, KCNC1, KCNC3, KCNC4, KCND3, KCNE1, KCNE2, KCNE3, KCNE5, KCNH1, KCNH2, KCNH4, KCNH6, KCNIP3, KCNJ1, KCNJ10, KCNJ11, KCNJ13, KCNJ15, KCNJ18, KCNJ2, KCNJ3, KCNJ4, KCNJ5, KCNJ6, KCNJ8, KCNK16, KCNK2, KCNK3, KCNK5, KCNK9, KCNMA1, KCNMB1
- KCNN1, KCNN3, KCNN4, KCNQ1, KCNQ2, KCNQ3, KCNQ4, KCNQ5, KCNS3, KCNT1, KCNT2, KCNU1, KCNV2, KCTD1, KCTD12, KCTD15, KCTD17, KCTD3, KCTD7, KDELR1, KDF1, KDM1A, KDM2A, KDM2B, KDM3A, KDM3B, KDM4B, KDM4C, KDM5A, KDM5B, KDM5C, KDM5D, KDM6A, KDM6B, KDR, KDSR, KEAP1, KERA, KHDC3L, KHDRBS2, KHK, KHSRP, KIAA0040, KIAA0319, KIAA0319L, KIAA0586, KIAA0753, KIAA1549, KICS2, KIDINS220
- KIF11, KIF14, KIF15, KIF16B, KIF17, KIF1A, KIF1B, KIF1C, KIF20A, KIF21A, KIF21B, KIF22, KIF23, KIF2A, KIF2C, KIF3A, KIF3C, KIF4A, KIF5A, KIF5B, KIF5C, KIF6, KIF7, KIFBP, KIR3DL1, KIRREL3, KISS1, KISS1R, KIT, KITLG, KIZ, KL, KLC2, KLF1, KLF10, KLF11, KLF12, KLF13, KLF14, KLF15, KLF4, KLF5, KLF6, KLF9, KLHDC8B, KLHL10, KLHL15, KLHL24, KLHL3, KLHL40
- KLHL41, KLHL5, KLHL7, KLK1, KLK10, KLK15, KLK2, KLK3, KLK4, KLK5, KLK8, KLKB1, KLKP1, KLLN, KLRB1, KLRC2, KLRC4, KLRK1, KMO, KMT2A, KMT2B, KMT2C, KMT2D, KMT2E, KNG1, KNL1, KNSTRN, KPNA1, KPNA2, KPNA3, KPNA5, KPNB1, KPTN, KRAS, KREMEN1, KRIT1, KRT1, KRT10, KRT12, KRT13, KRT14, KRT15, KRT16, KRT17, KRT18, KRT19, KRT2, KRT20, KRT25, KRT3
- KRT32, KRT4, KRT5, KRT6A, KRT6B, KRT6C, KRT7, KRT71, KRT73, KRT74, KRT75, KRT76, KRT8, KRT81, KRT83, KRT85, KRT86, KRT9, KRTAP10-8, KRTAP20-1, KRTAP21-1, KSR2, KTN1, KY, KYAT1, KYAT3, KYNU, L1CAM, L2HGDH, L3HYPDH, L3MBTL2, L3MBTL3, LACC1, LACTB, LAGE3, LAIR1, LAMA1, LAMA2, LAMA3, LAMA4, LAMB1, LAMB2, LAMB3, LAMC1, LAMC2, LAMC3, LAMP2, LAMP3, LAMTOR2, LAMTOR5
- LAPTM5, LARGE1, LARP4, LARP7, LARS1, LARS2, LAS1L, LASP1, LAT, LATS1, LATS2, LBH, LBP, LBR, LBX1, LCA5, LCAT, LCE2B, LCE3B, LCE3C, LCE3D, LCK, LCN2, LCP1, LCP2, LCT, LDAH, LDB1, LDB3, LDHA, LDHAL6B, LDHB, LDHC, LDLR, LDLRAD3, LDLRAP1, LEF1, LEFTY2, LEMD2, LEMD3, LEP, LEPR, LETM1, LFNG, LGALS1, LGALS14, LGALS2, LGALS3, LGALS3BP, LGALS7B
- LGALS9, LGALSL, LGI1, LGI4, LGMN, LGR5, LGR6, LHB, LHCGR, LHFPL2, LHFPL5, LHFPL6, LHPP, LHX1, LHX2, LHX3, LHX4, LHX5, LHX6, LIAS, LIF, LIFR, LIG1, LIG3, LIG4, LILRA1, LILRA4, LILRA5, LILRB1, LIM2, LIMCH1, LIMD2, LIMK1, LIMK2, LIMS2, LIN28B, LIN7A, LINC02694, LINGO1, LINGO2, LINS1, LIPA, LIPC, LIPE, LIPH, LIPI, LIPN, LIPT1, LIPT2, LITAF
- LIX1L, LLGL1, LLGL2, LMAN1, LMAN2L, LMBR1, LMBRD1, LMCD1, LMF1, LMF2, LMNA, LMNB1, LMNB2, LMNTD1, LMO1, LMO2, LMO7, LMOD1, LMOD2, LMOD3, LMTK2, LMX1A, LMX1B, LNPEP, LONP1, LONRF2, LONRF3, LORICRIN, LOX, LOXHD1, LOXL1, LOXL2, LOXL3, LOXL4, LPA, LPAR1, LPAR4, LPAR6, LPCAT2, LPIN1, LPIN2, LPL, LPP, LPXN, LRAT, LRATD1, LRBA, LRCH1, LRG1, LRIG2
- LRIT3, LRMDA, LRP1, LRP1B, LRP2, LRP4, LRP5, LRP6, LRP8, LRPAP1, LRPPRC, LRRC28, LRRC3B, LRRC4, LRRC47, LRRC51, LRRC7, LRRC8A, LRRFIP1, LRRK1, LRRK2, LRRN3, LRRTM1, LRRTM3, LRSAM1, LSAMP, LSG1, LSM5, LSP1, LSR, LSS, LTA, LTA4H, LTB, LTB4R, LTBP1, LTBP2, LTBP3, LTBP4, LTBR, LTC4S, LTF, LTK, LUM, LURAP1L, LXN, LY6E, LY86, LY96, LYL1
- LYN, LYRM4, LYRM7, LYRM9, LYSMD3, LYST, LYZ, LZTFL1, LZTR1, LZTS1, LZTS2, M6PR, MAB21L2, MACF1, MACO1, MACROD2, MAD1L1, MAD2L1, MAD2L2, MADCAM1, MAEA, MAF, MAFB, MAFF, MAFG, MAFIP, MAG, MAGEA1, MAGEA4, MAGEA9B, MAGEC1, MAGEC2, MAGED2, MAGEE1, MAGEL2, MAGI1, MAGI2, MAGOHB, MAGT1, MAK, MAL, MALT1, MAMDC4, MAML2, MAML3, MAMLD1, MAN1B1, MAN2A1, MAN2B1, MANBA
- MANEA, MAOA, MAOB, MAP1B, MAP1LC3A, MAP1LC3B, MAP2, MAP2K1, MAP2K2, MAP2K3, MAP2K4, MAP2K5, MAP2K6, MAP2K7, MAP3K1, MAP3K10, MAP3K13, MAP3K14, MAP3K15, MAP3K2, MAP3K20, MAP3K3, MAP3K4, MAP3K5, MAP3K6, MAP3K7, MAP3K8, MAP3K9, MAP4K1, MAP4K3, MAP4K4, MAP6, MAP7D2, MAPK1, MAPK10, MAPK13, MAPK14, MAPK15, MAPK3, MAPK8, MAPK8IP1, MAPK8IP3, MAPK9, MAPKAPK3, MAPKBP1, MAPRE1, MAPRE2, MAPRE3, MAPT, MARCHF8
- MARCKS, MARK1, MARK2, MARK4, MARS1, MARS2, MARVELD2, MASP1, MASP2, MAST1, MAST2, MAST4, MASTL, MAT1A, MAT2A, MATK, MATN3, MATN4, MATR3, MAX, MAZ, MBD1, MBD2, MBD3L2, MBD5, MBL2, MBNL1, MBOAT1, MBOAT7, MBP, MBTPS1, MBTPS2, MC1R, MC2R, MC3R, MC4R, MC5R, MCAM, MCAT, MCC, MCCC1, MCCC2, MCEE, MCF2L2, MCFD2, MCHR1, MCHR2, MCIDAS, MCL1, MCM2
- MCM3AP, MCM4, MCM5, MCM6, MCM8, MCM9, MCOLN1, MCPH1, MCRS1, MCTP2, MDGA1, MDH1, MDH2, MDK, MDM2, MDM4, ME1, ME2, MECOM, MECP2, MECR, MED1, MED12, MED13L, MED14, MED15, MED16, MED17, MED23, MED25, MED28, MED4, MEF2A, MEF2C, MEF2D, MEFV, MEGF10, MEGF8, MEIOB, MEIS1, MEIS2, MELK, MELTF, MEN1, MEOX1, MEOX2, MEP1A, MEPE, MERTK, MESP2
- MET, METRNL, METTL23, METTL6, MEX3C, MFAP2, MFAP4, MFAP5, MFF, MFGE8, MFN1, MFN2, MFRP, MFSD2A, MFSD6L, MFSD8, MFSD9, MGA, MGARP, MGAT2, MGAT5, MGAT5B, MGLL, MGME1, MGMT, MGP, MGST1, MIA, MIA2, MIA3, MIB1, MIB2, MICA, MICAL1, MICALL1, MICB, MICOS13, MICU1, MID1, MID1IP1, MID2, MIER2, MIF, MINDY3, MINK1, MINPP1, MIP, MIPEP, MIPOL1, MIR17HG
- MIR22HG, MIS12, MITF, MKI67, MKKS, MKNK1, MKRN3, MKS1, MLANA, MLC1, MLF1, MLF2, MLH1, MLH3, MLKL, MLLT1, MLLT10, MLLT11, MLLT3, MLPH, MLX, MLXIPL, MLYCD, MMAA, MMAB, MMACHC, MMADHC, MME, MMEL1, MMP1, MMP10, MMP11, MMP12, MMP13, MMP14, MMP15, MMP19, MMP2, MMP20, MMP21, MMP26, MMP3, MMP7, MMP8, MMP9, MMRN2, MMUT, MN1, MNT, MNX1
- MOB3A, MOBP, MOCOS, MOCS1, MOCS2, MOG, MOGS, MOK, MORC1, MORC2, MORF4L1, MORN1, MOS, MOSPD1, MPC1, MPC2, MPDU1, MPDZ, MPEG1, MPI, MPIG6B, MPL, MPLKIP, MPO, MPP1, MPP7, MPPE1, MPST, MPV17, MPZ, MPZL1, MRAP, MRAS, MRC1, MRC2, MRE11, MRO, MROH7, MRPL12, MRPL13, MRPL19, MRPL3, MRPL44, MRPL49, MRPL9, MRPS11, MRPS12, MRPS16, MRPS18B, MRPS22
- MRPS23, MRPS28, MRPS34, MRPS5, MRPS6, MRPS7, MS4A1, MS4A2, MS4A4A, MS4A5, MS4A6A, MSGN1, MSH2, MSH3, MSH5, MSH6, MSI1, MSL3B, MSLN, MSMB, MSMO1, MSN, MSR1, MSRA, MSRB1, MSRB3, MSS51, MST1, MST1R, MSTN, MSTO1, MSX1, MSX2, MT-ATP6, MT-ATP8, MT-CO2, MT-CYB, MT-ND1, MT-ND2, MT-ND3, MT-ND4, MT-ND4L, MT-ND5, MT-ND6, MT1A, MT1G, MT2A, MT3, MT4, MTA1
- MTA2, MTAP, MTARC1, MTARC2, MTCH2, MTCL1, MTDH, MTFMT, MTHFD1, MTHFD1L, MTHFD2, MTHFR, MTHFS, MTM1, MTMR1, MTMR14, MTMR2, MTMR3, MTMR4, MTMR7, MTMR8, MTNR1A, MTNR1B, MTO1, MTOR, MTPAP, MTR, MTRR, MTSS1, MTTP, MTUS1, MUC1, MUC16, MUC2, MUC4, MUC5B, MUC6, MUC7, MUCL3, MUSK, MUTYH, MVD, MVK, MVP, MX1, MX2, MXD1, MXI1, MXRA5, MYADM
- MYB, MYBBP1A, MYBL1, MYBPC1, MYBPC3, MYC, MYCBP, MYCL, MYCN, MYD88, MYF6, MYH1, MYH10, MYH11, MYH13, MYH14, MYH2, MYH3, MYH6, MYH7, MYH7B, MYH8, MYH9, MYL1, MYL2, MYL3, MYL4, MYL7, MYL9, MYLIP, MYLK, MYLK2, MYLK3, MYLK4, MYMK, MYO15A, MYO16, MYO18B, MYO1A, MYO1B, MYO1C, MYO1E, MYO1F, MYO1H, MYO3A, MYO5A, MYO5B, MYO5C, MYO6, MYO7A
- MYO9A, MYO9B, MYOC, MYOD1, MYOM1, MYOT, MYOZ2, MYPN, MYT1L, MYZAP, Mgu, N4BP2, N4BP2L2, NAA10, NAA15, NAA25, NAB2, NABP1, NACC1, NADK2, NAGA, NAGK, NAGLU, NAGS, NAIP, NALCN, NAMPT, NANOG, NANOS1, NANOS2, NANS, NAP1L4, NAP1L5, NAPG, NARS2, NAT1, NAT2, NAT8, NAV1, NAV2, NAV3, NAXD, NAXE, NBAS, NBEA, NBEAL2, NBN, NCAM1, NCAN, NCAPD2
- NCAPD3, NCAPG, NCAPH, NCDN, NCF1, NCF2, NCF4, NCKAP1L, NCL, NCOA1, NCOA2, NCOA3, NCOA4, NCOA6, NCOA7, NCOR1, NCOR2, NCR1, NCR3, NCS1, NCSTN, NDE1, NDEL1, NDN, NDNF, NDP, NDRG1, NDRG2, NDST1, NDST2, NDST3, NDST4, NDUFA1, NDUFA10, NDUFA11, NDUFA12, NDUFA13, NDUFA2, NDUFA3, NDUFA4L2, NDUFA8, NDUFA9, NDUFAF1, NDUFAF2, NDUFAF3, NDUFAF4, NDUFAF5, NDUFAF6, NDUFB10, NDUFB11
- NDUFB3, NDUFB7, NDUFB8, NDUFB9, NDUFS1, NDUFS2, NDUFS3, NDUFS4, NDUFS6, NDUFS7, NDUFS8, NDUFV1, NDUFV2, NDUFV3, NEB, NEBL, NECAP1, NECTIN1, NECTIN2, NECTIN3, NECTIN4, NEDD4, NEDD4L, NEFH, NEFL, NEFM, NEGR1, NEIL1, NEK1, NEK10, NEK11, NEK2, NEK4, NEK6, NEK7, NEK8, NEK9, NELFA, NELL1, NEMF, NES, NET1, NETO2, NEU1, NEURL1, NEUROD1, NEUROD2, NEUROG1, NEUROG3, NEXMIF
- NEXN, NF1, NF2, NFASC, NFATC1, NFE2L2, NFIA, NFIB, NFIC, NFIL3, NFIX, NFKB1, NFKB2, NFKBIA, NFKBIE, NFKBIL1, NFKBIZ, NFU1, NFXL1, NFYA, NFYC, NGF, NGFR, NGLY1, NHEJ1, NHERF1, NHLH2, NHLRC1, NHP2, NHS, NIBAN1, NID1, NID2, NIM1K, NIN, NINJ1, NIP7, NIPA1, NIPAL2, NIPAL3, NIPAL4, NIPBL, NKAIN1, NKAIN2, NKAPL, NKX2-1, NKX2-3, NKX2-5, NKX2-6, NKX3-1
- NKX3-2, NKX6-1, NKX6-2, NLE1, NLGN1, NLGN2, NLGN3, NLGN4X, NLK, NLRC4, NLRC5, NLRP1, NLRP12, NLRP14, NLRP3, NLRP7, NLRP8, NLRP9, NMBR, NME1, NME2, NME7, NME8, NMI, NMNAT1, NMNAT3, NMT2, NMUR2, NNAT, NNMT, NNT, NOA1, NOBOX, NOCT, NOD2, NODAL, NOG, NOL3, NOM1, NONO, NOP10, NOP16, NOP53, NOP56, NOP58, NOP9, NOS1, NOS1AP, NOS2, NOS3
- NOTCH1, NOTCH2, NOTCH3, NOTCH4, NOX1, NOX3, NOX4, NPAP1, NPAS1, NPAS2, NPAS3, NPAS4, NPB, NPBWR1, NPBWR2, NPC1, NPC2, NPDC1, NPHP1, NPHP3, NPHP4, NPHS1, NPHS2, NPL, NPM1, NPM3, NPPA, NPPB, NPPC, NPR1, NPR2, NPR3, NPRL2, NPRL3, NPS, NPSR1, NPTN, NPTX2, NPY, NPY1R, NPY2R, NPY5R, NQO1, NQO2, NR0B1, NR0B2, NR1D1, NR1D2, NR1H2, NR1H3
- NR1H4, NR1I2, NR1I3, NR2C1, NR2C2, NR2E1, NR2E3, NR2F1, NR2F2, NR2F6, NR3C1, NR3C2, NR4A1, NR4A2, NR4A3, NR5A1, NR5A2, NRARP, NRAS, NRBP1, NRCAM, NRDC, NREP, NRF1, NRG1, NRG3, NRGN, NRIP1, NRK, NRL, NRN1, NRP1, NRP2, NRROS, NRSN1, NRTN, NRXN1, NRXN2, NRXN3, NSA2, NSD1, NSD2, NSDHL, NSF, NSMCE2, NSMCE3, NSMF, NSUN2, NSUN6, NSUN7
- NT5C, NT5C2, NT5C3A, NT5DC1, NT5E, NTF3, NTF4, NTHL1, NTM, NTNG1, NTNG2, NTRK1, NTRK2, NTRK3, NTS, NTSR1, NUAK1, NUAK2, NUBPL, NUCB1, NUCB2, NUDCD3, NUDT1, NUDT15, NUDT16, NUDT2, NUDT21, NUDT7, NUFIP2, NUMA1, NUMBL, NUP107, NUP133, NUP155, NUP188, NUP205, NUP214, NUP62, NUP88, NUP93, NUP98, NUPR1, NUS1, NUSAP1, NUTF2, NUTM1, NUTM2A, NUTM2B, NUTM2E, NXN
- NXPH2, NYNRIN, NYX, OAS1, OAS2, OAS3, OASL, OAT, OBSCN, OBSL1, OCA2, OCLN, OCRL, ODAD1, ODAD2, ODAD3, ODAD4, ODAM, ODAPH, ODC1, OFCC1, OFD1, OGDH, OGG1, OGT, OLA1, OLFM1, OLFM2, OLFM4, OLFML2B, OLFML3, OLIG2, OLR1, OMA1, OPA1, OPA3, OPCML, OPHN1, OPLAH, OPN1LW, OPN1MW, OPN1SW, OPN4, OPRD1, OPRK1, OPRL1, OPRM1, OPTN, OR12D3, OR1E2
- OR1N1, OR2B3, OR4C13, OR4C46, OR51E1, OR7D4, OR8S1, ORAI1, ORC1, ORC4, ORC6, ORM1, ORMDL3, OSBP, OSBPL11, OSBPL2, OSBPL5, OSGEP, OSGIN1, OSM, OSMR, OSR2, OSTC, OSTM1, OTC, OTOA, OTOF, OTOG, OTOGL, OTOP2, OTUB2, OTUD6B, OTULIN, OTULINL, OTX2, OVGP1, OVOL1, OVOL2, OXCT1, OXSM, OXSR1, OXT, OXTR, P2RX1, P2RX2, P2RX3, P2RX4, P2RX7, P2RY11, P2RY12
- P2RY14, P2RY8, P3H1, P3H2, P3H3, P4HA1, P4HA2, P4HB, PA2G4, PABPC1, PABPC4, PABPN1, PACC1, PACS1, PACSIN2, PADI2, PADI3, PADI4, PADI6, PAEP, PAFAH1B1, PAG1, PAH, PAIP2, PAK1, PAK2, PAK3, PAK5, PAK6, PALB2, PALLD, PALMD, PAM, PAM16, PAMR1, PAN2, PANK2, PANK4, PANX2, PAOX, PAPPA, PAPSS2, PAQR4, PAQR9, PARD3, PARK7, PARL, PARN, PARP1, PARP12
- PARP2, PARP4, PARP8, PARVA, PASK, PATJ, PATL2, PAWR, PAX1, PAX2, PAX3, PAX4, PAX5, PAX6, PAX7, PAX8, PAX9, PAXIP1, PBK, PBRM1, PBX1, PBX4, PC, PCARE, PCBD1, PCCA, PCCB, PCDH10, PCDH11X, PCDH11Y, PCDH12, PCDH15, PCDH17, PCDH19, PCDH20, PCDH8, PCDH9, PCDHA13, PCDHA3, PCDHA9, PCDHB15, PCDHB8, PCDHGB6, PCK1, PCK2, PCLO, PCM1, PCMT1, PCNA, PCNT
- PCNX3, PCOLCE, PCOLCE2, PCP4, PCSK1, PCSK1N, PCSK2, PCSK5, PCSK9, PCYT1A, PCYT1B, PDCD1, PDCD10, PDCD2, PDCD4, PDCD6, PDCD6IP, PDE10A, PDE11A, PDE1B, PDE1C, PDE2A, PDE3A, PDE3B, PDE4A, PDE4B, PDE4D, PDE6A, PDE6B, PDE6C, PDE6D, PDE6G, PDE6H, PDE7B, PDE8B, PDE9A, PDGFA, PDGFB, PDGFC, PDGFD, PDGFRA, PDGFRB, PDGFRL, PDHA1, PDHB, PDHX, PDIA3, PDIK1L, PDILT, PDK2
- PDK3, PDK4, PDLIM3, PDLIM4, PDLIM5, PDLIM7, PDP1, PDPK1, PDPN, PDRG1, PDS5A, PDSS1, PDSS2, PDX1, PDXDC1, PDXK, PDYN, PDZD4, PDZD7, PDZK1, PDZK1IP1, PDZRN3, PDZRN4, PEA15, PEAK1, PEBP1, PECAM1, PECR, PEG3, PELI1, PEMT, PENK, PEPD, PER1, PER2, PER3, PET100, PET117, PEX1, PEX10, PEX11A, PEX11B, PEX12, PEX13, PEX14, PEX16, PEX19, PEX2, PEX26, PEX3
- PEX5, PEX5L, PEX6, PEX7, PF4, PFKFB3, PFKFB4, PFKL, PFKM, PFKP, PFN1, PGA5, PGAM1, PGAM2, PGAP1, PGAP2, PGAP3, PGBD1, PGBD3, PGBD5, PGCKA1, PGD, PGF, PGGT1B, PGK1, PGLS, PGLYRP1, PGM1, PGM3, PGM5, PGP, PGR, PGRMC1, PHACTR1, PHB1, PHC1, PHETA1, PHEX, PHF11, PHF21A, PHF3, PHF6, PHF7, PHF8, PHGDH, PHIP, PHKA1, PHKA2, PHKB, PHKG1
- PHKG2, PHLDA1, PHLDA2, PHLDB1, PHOSPHO1, PHOX2A, PHOX2B, PHRF1, PHYH, PHYKPL, PI3, PI4K2B, PI4KA, PIAS1, PIAS3, PIBF1, PICALM, PICK1, PIDD1, PIEZO1, PIEZO2, PIGA, PIGC, PIGG, PIGL, PIGM, PIGN, PIGO, PIGP, PIGQ, PIGS, PIGT, PIGV, PIGW, PIGY, PIK3C3, PIK3CA, PIK3CB, PIK3CD, PIK3CG, PIK3R1, PIK3R2, PIK3R4, PIK3R5, PIKFYVE, PIM1, PIM2, PIN1, PINK1, PIP
- PIP4K2A, PIP4K2C, PIP5K1C, PIPOX, PIR, PITPNM1, PITPNM3, PITX1, PITX2, PITX3, PIWIL1, PIWIL3, PIWIL4, PJVK, PKD1, PKD1L1, PKD2, PKDREJ, PKHD1, PKLR, PKM, PKMYT1, PKN1, PKNOX1, PKNOX2, PKP1, PKP2, PKP3, PLA2G12A, PLA2G1B, PLA2G2A, PLA2G4A, PLA2G4B, PLA2G4C, PLA2G4D, PLA2G5, PLA2G6, PLA2G7, PLA2R1, PLAA, PLAC8, PLAG1, PLAGL1, PLAT, PLAU, PLAUR, PLB1, PLBD1, PLCB1, PLCB4
- PLCD1, PLCE1, PLCG1, PLCG2, PLCL2, PLCXD3, PLCZ1, PLD1, PLD2, PLD3, PLD4, PLEC, PLEK, PLEK2, PLEKHA1, PLEKHA6, PLEKHA7, PLEKHA8, PLEKHB1, PLEKHF1, PLEKHG1, PLEKHG2, PLEKHG4, PLEKHG5, PLEKHH1, PLEKHM1, PLEKHM2, PLG, PLIN1, PLIN2, PLIN3, PLK1, PLK2, PLK4, PLLP, PLN, PLOD1, PLOD2, PLOD3, PLP1, PLPBP, PLPP1, PLPP2, PLPP3, PLPPR1, PLPPR2, PLS1, PLS3, PLSCR1, PLSCR2
- PLSCR4, PLTP, PLXNA2, PLXNA3, PLXNB1, PLXNC1, PLXND1, PMAIP1, PMCH, PMEL, PMEPA1, PML, PMM2, PMP2, PMP22, PMPCA, PMS1, PMS2, PMVK, PNKD, PNKP, PNLIP, PNLIPRP1, PNOC, PNP, PNPLA1, PNPLA2, PNPLA3, PNPLA6, PNPLA8, PNPO, PNPT1, POC1A, POC1B, PODXL, POF1B, POFUT1, POGLUT1, POGZ, POLA1, POLB, POLD1, POLD3, POLE, POLG, POLG2, POLH, POLK, POLR1A, POLR1C